Oxidative phosphorylation in Macaca silenus (Lion-tailed macaque)

Class: Energy metabolism

Member: Cytochrome c oxidase subunit 6C, gene COX6C, UniProt Q7YRK2
  Location: Mitochondrion inner membrane; Single-pass membrane protein
  Function: Component of the cytochrome c oxidase, the last enzyme in the mitochondrial electron transport chain which drives oxidative phosphorylation. The respiratory chain contains 3 multisubunit complexes succinate dehydrogenase (complex II, CII), ubiquinol-cytochrome c oxidoreductase (cytochrome b-c1 complex, complex III, CIII) and cytochrome c oxidase (complex IV, CIV), that cooperate to transfer electrons derived from NADH and succinate to molecular oxygen, creating an electrochemical gradient over the inner membrane that drives transmembrane transport and the ATP synthase. Cytochrome c oxidase is the component of the respiratory chain that catalyzes the reduction of oxygen to water. Electrons originating from reduced cytochrome c in the intermembrane space (IMS) are transferred via the dinuclear copper A center (CU(A)) of subunit 2 and heme A of subunit 1 to the active site in subunit 1, a binuclear center (BNC) formed by heme A3 and copper B (CU(B)). The BNC reduces molecular oxygen to 2 water molecules using 4 electrons from cytochrome c in the IMS and 4 protons from the mitochondrial matrix.
  Evidence for the pathway: by similarity
Member: Cytochrome c oxidase subunit 7C, mitochondrial, gene COX7C, UniProt Q53CG2
  Location: Mitochondrion inner membrane; Single-pass membrane protein
  Function: Component of the cytochrome c oxidase, the last enzyme in the mitochondrial electron transport chain which drives oxidative phosphorylation. The respiratory chain contains 3 multisubunit complexes succinate dehydrogenase (complex II, CII), ubiquinol-cytochrome c oxidoreductase (cytochrome b-c1 complex, complex III, CIII) and cytochrome c oxidase (complex IV, CIV), that cooperate to transfer electrons derived from NADH and succinate to molecular oxygen, creating an electrochemical gradient over the inner membrane that drives transmembrane transport and the ATP synthase. Cytochrome c oxidase is the component of the respiratory chain that catalyzes the reduction of oxygen to water. Electrons originating from reduced cytochrome c in the intermembrane space (IMS) are transferred via the dinuclear copper A center (CU(A)) of subunit 2 and heme A of subunit 1 to the active site in subunit 1, a binuclear center (BNC) formed by heme A3 and copper B (CU(B)). The BNC reduces molecular oxygen to 2 water molecules using 4 electrons from cytochrome c in the IMS and 4 protons from the mitochondrial matrix.
  Evidence for the pathway: by similarity
Member: Cytochrome c oxidase subunit 8A, mitochondrial, gene COX8A, UniProt Q863G8
  Location: Mitochondrion inner membrane; Single-pass membrane protein
  Function: Component of the cytochrome c oxidase, the last enzyme in the mitochondrial electron transport chain which drives oxidative phosphorylation. The respiratory chain contains 3 multisubunit complexes succinate dehydrogenase (complex II, CII), ubiquinol-cytochrome c oxidoreductase (cytochrome b-c1 complex, complex III, CIII) and cytochrome c oxidase (complex IV, CIV), that cooperate to transfer electrons derived from NADH and succinate to molecular oxygen, creating an electrochemical gradient over the inner membrane that drives transmembrane transport and the ATP synthase. Cytochrome c oxidase is the component of the respiratory chain that catalyzes the reduction of oxygen to water. Electrons originating from reduced cytochrome c in the intermembrane space (IMS) are transferred via the dinuclear copper A center (CU(A)) of subunit 2 and heme A of subunit 1 to the active site in subunit 1, a binuclear center (BNC) formed by heme A3 and copper B (CU(B)). The BNC reduces molecular oxygen to 2 water molecules using 4 electrons from cytochrome c in the IMS and 4 protons from the mitochondrial matrix.
  Evidence for the pathway: by similarity
